Compound: Glycerol 1,2-cyclic phosphate
KEGG compound C03947
Also called: 1,3,2-Dioxaphospholane-4-methanol

[Properties]
  Formula: C3H7O5P
  Exact mass: 154.0031
  Mol weight: 154.06

[Reactions]
  Glycerol 1,2-cyclic phosphate + H2O <=> DL-Glycerol 1-phosphate (R02648, EC 3.1.4.42)

[Cross-references]
  PubChem: 6670
  ChEBI: 16597
  J-GLOBAL: J1.649.139J
